Alternate Carbon, Fructose Metabolism in Pseudomonas putida KT2440
Subsystem of iJN1463, a genome-scale metabolic model of Pseudomonas putida KT2440. It holds 3 reactions and 5 genes.

1. D-fructose transport via PEP:Pyr PTS (periplasm)
   D-Fructose [periplasm] + Phosphoenolpyruvate [cytosol] -> D-Fructose 1-phosphate [cytosol] + Pyruvate [cytosol]
   Genes: fruA [PP_0795] and fruB [PP_0793]

2. Fructose-1-phosphate kinase, EC 2.7.1.56
   ATP + D-Fructose 1-phosphate -> ADP + D-Fructose 1,6-bisphosphate + H+  (cytosol)
   Genes: fruK [PP_0794]

3. Mannose 1 phosphate guanylyltransferase, EC 2.7.7.13
   GTP + H+ + D-Mannose 1-phosphate -> GDP-D-mannose + Diphosphate  (cytosol)
   Genes: algA [PP_1277] or PP_1776